Regulog: CueR - Shewanellaceae
Species: Shewanellaceae
Database: RegPrecise 3
Biological process: Copper resistance
Effector: Copper ion, (Cu+)
Regulator family: MerR
Regulator type: Transcription factor
Regulation mode: activator (repressor)
Genomes: Shewanella sp MR-4 (2 genes); Shewanella sp MR-7 (2 genes); Shewanella sp ANA-3 (2 genes); Shewanella oneidensis MR-1 (1 genes); Shewanella piezotolerans WP3 (2 genes); Shewanella denitrificans OS217 (2 genes); Shewanella putrefaciens CN-32 (2 genes); Shewanella baltica OS155 (2 genes); Shewanella amazonensis SB2B (3 genes); Shewanella sp W3-18-1 (2 genes); Shewanella woodyi ATCC 51908 (2 genes); Shewanella pealeana ATCC 700345 (2 genes); Shewanella sediminis HAW-EB3 (2 genes); Shewanella halifaxensis HAW-EB4 (2 genes)
Most common sites: ACTCTCCCGTGATGGGAGACT, AGTCTCCCATCACGGGAGAGT, ACTCTCCCCTTATGGGAGACA, TGTCTCCCATAAGGGGAGAGT, ACCTTACCATGATGGCAAGCT, ACTCTCCCGCAATGGGAGACT

Regulated gene orthologs, most conserved first:
- copA (Copper-translocating P-type ATPase (EC 3.6.3.4)): 14 of 14 genomes (Shewmr4_2587, Shewmr7_2654, Shewana3_2761, SO_1689, swp_3377, Sden_3691, Sputcn32_1408, Sbal_1505, Sama_1786, Sputw3181_2693, Swoo_3191, Spea_2772, Ssed_1485, Shal_2867)
- cueR (Copper-responsive transcriptional regulator, MerR family): 13 of 14 genomes (Shewmr4_2588, Shewmr7_2655, Shewana3_2762, swp_3378, Sden_3690, Sputcn32_1407, Sbal_1504, Sama_1785, Sputw3181_2694, Swoo_3192, Spea_2773, Ssed_1484, Shal_2868)
- copZ (Copper chaperone): 1 of 14 genomes (Sama_1787)
